The activin signaling pathway in skeletal muscle
InACTIVatINg cancer cachexia. Sam J. Mathew. Dis Model Mech. 2011 May;4(3):283-285. PMC3097449, F1

The activin signaling pathway in skeletal muscle. Schematics of the activin pathway under normal conditions (A), cancer cachexia (B) and treatment with the sActRIIB decoy receptor in cancer cachexia (C) are shown. (A) Myostatin and activin, activating ligands of the activin pathway, and the inhibitory ligand inhibin are able to bind the ActRIIB receptor, causing a balanced activation of the pathway so that SMAD2 is phosphorylated, which causes FOXO3A to be activated by dephosphorylation, inducing the activation of muscle-atrophy-associated E3 ubiquitin ligases atrogin-1 and MuRF1 to steady-state levels. The hypertrophy signals mediated by the muscle satellite cells and other factors are also at steady state levels, leading to a balance between muscle atrophy and hypertrophy under normal conditions. (B) However, during cancer cachexia, higher levels of myostatin and activin hyperactivate the pathway, resulting in increased levels of phospho-SMAD2 and dephosphorylated FOXO3a, causing overinduction of atrogin-1 and MuRF1, resulting in the balance shifting towards muscle atrophy. (C) Treatment with sActRIIB during cancer cachexia causes myostatin and activin to be sequestered by this decoy receptor, leading to reduced availability of these ligands to activate the ActRIIB receptor, which leads to decreased activin signaling, thereby preventing muscle atrophy. It is not clear whether inhibin binds sActRIIB. An increase in proliferation by the satellite cells in this situation shifts the balance towards muscle hypertrophy.

Possible Homo sapiens genes, matched automatically to the figure's text: ACTC1, ACTA1, ACTG2, ACVR1B, ACTG1, ACTA2, ACTB, FBXO32, TRIM63
